PRSS45P (Homo sapiens): relations recorded in Comparative Toxicogenomics Database
Pathway Commons computed the links between genes from records about chemicals. Many just mean that two genes share a chemical or a treatment in the cited papers.

PRSS45P is affected by CGP 52608 [PMID 28238834]; Resveratrol [PMID 23557933]; aflatoxin B1 [PMID 27153756]; atrazine [PMID 22378314].
PRSS45P is in a complex with RORA.